BioQ regulon
Nocardioides sp. JS614, RegPrecise 3

Biological process: Biotin biosynthesis
Effector: Biotin
Regulator family: TetR
Regulator locus tag: Noca_3348
Regulog: BioQ - Actinomycetales
Regulator type: Transcription factor
Regulation mode: repressor
Size: 8 genes in 3 operons
Method: comparative genomics reconstruction; positions are relative to the first gene's start codon

Regulated operons:
- bioY-bioM-bioN. Sites: CCTGAACACCGTTCACC at -54 (score 5.2); CCTGACCACCGTTCAGG at -39 (score 5.1). Genes: bioY (Noca_3349): Substrate-specific component BioY of biotin ECF transporter; bioM (Noca_3350): ATPase component BioM of energizing module of biotin ECF transporter; bioN (Noca_3351): Transmembrane component BioN of energizing module of biotin ECF transporter.
- bioQ. Sites: CCTGAACGGTGGTCAGG at -95 (score 5.1); GGTGAACGGTGTTCAGG at -80 (score 5.2). Genes: bioQ (Noca_3348): biotin repressor, TetR family.
- bioB-bioA-bioF-bioD. Sites: CCTGAACGCTGTTCACC at -96 (score 5.2); CCTGAACGCTGTTCACC at -81 (score 5.2); CCTGAACGCTGTTCACC at -66 (score 5.2); CCTGAACGCTGTTCACC at -51 (score 5.2); CCTGAACGCTGTTCAGG at -36 (score 5.7). Genes: bioB (Noca_3415): biotin synthase; bioA (Noca_3414): adenosylmethionine-8-amino-7-oxononanoate aminotransferase; bioF (Noca_3413): 8-amino-7-oxononanoate synthase; bioD (Noca_3412): dethiobiotin synthase.
